Control of GABAAR clustering to GABAergic synapses by Gephyrin (Human)
Organism: Homo sapiens
Type: Gene Ontology causal activity model

Activities in causal order:
1. protein-cysteine S-palmitoyltransferase activity, enabled by ZDHHC12 [direct assay: PMID 25025157]
   input: GPHN [PMID 25025157]
   occurs in: Golgi membrane (part of dendritic spine) [GO_REF:0000024]
   part of: gephyrin clustering involved in postsynaptic density assembly [PMID 25025157]
   directly positively regulates (+) step 2 (GPHN protein-macromolecule adaptor activity) [direct assay: PMID 25025157]

2. protein-macromolecule adaptor activity, enabled by GPHN [mutant phenotype: PMID 25025157]
   input: GABRG2 [PMID 25025157]; GABRB3 [PMID 25025157]; GABRB2 [PMID 25025157]; GABRA1 [PMID 25025157]
   occurs in: postsynaptic membrane (part of dendritic spine) [PMID 25025157]
   part of: gamma-aminobutyric acid receptor clustering [PMID 25025157]
   directly positively regulates (+) step 6 (GABRA1 GABA-A receptor activity) [mutant phenotype: PMID 25025157]; step 5 (GABRB2 GABA-A receptor activity) [mutant phenotype: PMID 25025157]; step 4 (GABRG2 GABA-A receptor activity) [mutant phenotype: PMID 25025157]; step 3 (GABRB3 GABA-A receptor activity) [mutant phenotype: PMID 25025157]

3. GABA-A receptor activity, enabled by GABRB3 [direct assay: PMID 14993607]
   chloride (located in synaptic cleft) => chloride (located in postsynaptic cytosol) [PMID 14993607, PMID 23909897]
   occurs in: postsynaptic membrane (part of dendritic spine) [PMID 35355020]
   part of: synaptic transmission, GABAergic [PMID 14993607]
   small-molecule activator (+): gamma-aminobutyric acid (located in synaptic cleft)

4. GABA-A receptor activity, enabled by GABRG2 [direct assay: PMID 14993607]
   chloride (located in synaptic cleft) => chloride (located in postsynaptic cytosol) [PMID 14993607, PMID 23909897]
   occurs in: postsynaptic membrane (part of dendritic spine) [PMID 2538761]
   part of: synaptic transmission, GABAergic [PMID 14993607]

5. GABA-A receptor activity, enabled by GABRB2 [sequence similarity: GO_REF:0000024]
   chloride (located in synaptic cleft) => chloride (located in postsynaptic cytosol) [PMID 1660002, PMID 23909897]
   occurs in: postsynaptic membrane (part of dendritic spine) [PMID 9464994]
   part of: synaptic transmission, GABAergic [GO_REF:0000024]
   small-molecule activator (+): gamma-aminobutyric acid (located in synaptic cleft)

6. GABA-A receptor activity, enabled by GABRA1 [direct assay: PMID 23909897]
   chloride (located in synaptic cleft) => chloride (located in postsynaptic cytosol) [PMID 23909897]
   occurs in: postsynaptic membrane (part of dendritic spine) [GO_REF:0000024]
   part of: synaptic transmission, GABAergic [PMID 23909897]
   small-molecule activator (+): gamma-aminobutyric acid (located in synaptic cleft)
Other statements:
- synaptic cleft

Gene products: GABRA1, GABRB2, GABRB3, GABRG2, GPHN, ZDHHC12